spiramycin biosynthetic gene cluster from Streptomyces ambofaciens ATCC 23877 (MIBiG BGC0002033)

Organism: Streptomyces ambofaciens ATCC 23877 (NCBI taxon 278992)
Biosynthetic class: PKS
Locus: NZ_CP012382.1, positions 5967886-6057980
Annotation: completeness unknown, quality questionable.

Compounds
- spiramycin: C43H74N2O14, 842.5140 Da; SMILES C[C@@H]1C/C=C/C=C/[C@@H]([C@@H](C[C@@H]([C@@H]([C@H]([C@@H](CC(=O)O1)O)OC)OC2C(C(C(C(O2)C)OC3CC(C(C(O3)C)O)(C)O)N(C)C)O)CC=O)C)OC4CCC(C(O4)C)N(C)C; bioactivity: antibacterial, antiprotozoal; database ids pubchem:6419898

Genes, in cluster order
- SAM23877_RS26565 (WP_053138380.1; 474 aa, + strand): non-reducing end alpha-L-arabinofuranosidase family hydrolase
- SAM23877_RS26570 (WP_079030442.1; 91 aa, - strand): DUF3253 domain-containing protein
- SAM23877_RS26575 (WP_053138398.1; 503 aa, + strand): PLP-dependent aminotransferase family protein. predicted role: biosynthetic, additional; domain order Aminotran_1_2
- SAM23877_RS26580 (WP_053138404.1; 324 aa, - strand): aldo/keto reductase. predicted role: biosynthetic, additional
- SAM23877_RS26585 (WP_063796824.1; 282 aa, + strand): NAD(P)H-binding protein. predicted role: other
- SAM23877_RS26590 (WP_079030445.1; 335 aa, - strand): glycosyl hydrolase
- SAM23877_RS26595 (WP_053138412.1; 387 aa, + strand): transposase
- SAM23877_RS26600 (WP_053138415.1; 206 aa, - strand): dTDP-4-dehydrorhamnose 3,5-epimerase family protein. predicted role: biosynthetic, additional; domains dTDP_sugar_isom
- SAM23877_RS26605 (WP_063483317.1; 405 aa, - strand): glycosyltransferase. predicted role: biosynthetic; domains MGT
- SAM23877_RS26610 (WP_053138421.1; 288 aa, + strand): 3-hydroxyacyl-CoA dehydrogenase family protein. predicted role: biosynthetic, additional
- SAM23877_RS26615 (WP_053138424.1; 103 aa, + strand): acyl carrier protein. predicted role: biosynthetic, additional; domain order PP-binding
- SAM23877_RS26620 (WP_053138427.1; 373 aa, + strand): acyl-CoA dehydrogenase family protein. predicted role: biosynthetic, additional; domains Acyl-CoA_dh_N, Acyl-CoA_dh_M, Acyl-CoA_dh_1
- SAM23877_RS26625 (WP_053138430.1; 371 aa, + strand): HAD-IIIC family phosphatase. predicted role: biosynthetic, additional; domain order FkbH
- SAM23877_RS26630 (WP_053138433.1; 410 aa, + strand): class I SAM-dependent methyltransferase. EC 2.1.1.-
- SAM23877_RS26635 (WP_053138436.1; 335 aa, - strand): aldo/keto reductase. predicted role: biosynthetic, additional
- SAM23877_RS26640 (WP_235614616.1; 330 aa, - strand): NAD(P)-dependent oxidoreductase. predicted role: biosynthetic, additional; domain order NAD_binding_4
- SAM23877_RS26645 (WP_053138443.1; 392 aa, - strand): DUF1205 domain-containing protein. predicted role: biosynthetic; domains MGT
- SAM23877_RS26650 (WP_053138447.1; 423 aa, - strand): activator-dependent family glycosyltransferase. predicted role: biosynthetic; domains MGT
- SAM23877_RS26655 (WP_053138450.1; 412 aa, - strand): P450-derived glycosyltransferase activator. predicted role: biosynthetic, additional
- SAM23877_RS26660 (WP_079030446.1; 346 aa, + strand): Gfo/Idh/MocA family oxidoreductase. predicted role: biosynthetic, additional
- SAM23877_RS26665 (WP_053138455.1; 347 aa, - strand): hypothetical protein. predicted role: biosynthetic, additional
- hflX (SAM23877_RS26670, WP_079030798.1; 465 aa, + strand): GTPase HflX. predicted role: other
- rfbH (SAM23877_RS26675, WP_053138458.1; 433 aa, - strand): lipopolysaccharide biosynthesis protein RfbH. predicted role: biosynthetic, additional; domains DegT_DnrJ_EryC1
- SAM23877_RS26680 (WP_053138477.1; 550 aa, + strand): ABC-F type ribosomal protection protein Srm(B). predicted role: transport
- SAM23877_RS26685 (WP_053138480.1; 655 aa, - strand): helix-turn-helix domain-containing protein
- SAM23877_RS26690 (WP_053138489.1; 239 aa, + strand): class I SAM-dependent methyltransferase. predicted role: biosynthetic, additional; EC 2.1.1.-
- SAM23877_RS26695 (WP_053138492.1; 382 aa, - strand): DegT/DnrJ/EryC1/StrS family aminotransferase. predicted role: biosynthetic, additional; domains DegT_DnrJ_EryC1, Aminotran_1_2, Aminotran_5; EC 2.6.1.-
- SAM23877_RS26700 (WP_053142891.1; 469 aa, - strand): NDP-hexose 2,3-dehydratase family protein
- SAM23877_RS26705 (WP_053142893.1; 267 aa, - strand): alpha/beta fold hydrolase. predicted role: biosynthetic, additional; domain order Thioesterase
- rfbB (SAM23877_RS26710, WP_053142895.1; 323 aa, - strand): dTDP-glucose 4,6-dehydratase. predicted role: biosynthetic, additional; domain order NAD_binding_4; EC 4.2.1.46
- rfbA (SAM23877_RS26715, WP_053138495.1; 292 aa, - strand): glucose-1-phosphate thymidylyltransferase RfbA. predicted role: biosynthetic, additional; domains NTP_transf_3; EC 2.7.7.24
- SAM23877_RS26720 (WP_053138498.1; 388 aa, - strand): DegT/DnrJ/EryC1/StrS family aminotransferase. predicted role: biosynthetic, additional; domains DegT_DnrJ_EryC1; EC 2.6.1.-
- SAM23877_RS41815 (WP_256359409.1; 181 aa, - strand): FdtA/QdtA family cupin domain-containing protein
- SAM23877_RS26730 (WP_053138501.1; 403 aa, - strand): cytochrome P450. predicted role: biosynthetic, additional; domains p450
- SAM23877_RS39245 (WP_053138504.1; 4552 aa, + strand): type I polyketide synthase. predicted role: biosynthetic; domain order PKS_KS(Hybrid-KS) - PKS_AT - ACP - PKS_KS(Modular-KS) - PKS_AT - PKS_KR - ACP - PKS_KS(Modular-KS) - PKS_AT - PKS_DH - PKS_KR - ACP - PKS_Docking_Cterm
- SAM23877_RS37920 (WP_079030450.1; 1996 aa, + strand): type I polyketide synthase. predicted role: biosynthetic; domain order PKS_Docking_Nterm - PKS_KS(Modular-KS) - PKS_AT - PKS_DH - PKS_KR - ACP - PKS_Docking_Cterm
- SAM23877_RS26760 (WP_159041997.1; 3724 aa, + strand): type I polyketide synthase. predicted role: biosynthetic; domain order PKS_Docking_Nterm - PKS_KS(Modular-KS) - PKS_AT - PKS_KR - ACP - PKS_KS(Modular-KS) - PKS_AT - PKS_DH - PKS_ER - PKS_KR - ACP - PKS_Docking_Cterm
- SAM23877_RS26765 (WP_053138519.1; 1580 aa, + strand): type I polyketide synthase. predicted role: biosynthetic; domain order PKS_Docking_Nterm - PKS_KS(Modular-KS) - PKS_AT - PKS_KR - PKS_PP
- SAM23877_RS26770 (WP_053138522.1; 1887 aa, + strand): type I polyketide synthase. predicted role: biosynthetic; domain order PKS_KS(Modular-KS) - PKS_AT - PKS_DHt - PKS_KR - PKS_PP - Thioesterase
- SAM23877_RS26775 (WP_053138527.1; 236 aa, + strand): class I SAM-dependent methyltransferase. predicted role: biosynthetic, additional; EC 2.1.-.-
- SAM23877_RS26780 (WP_053138530.1; 423 aa, + strand): P450-derived glycosyltransferase activator. predicted role: biosynthetic, additional
- SAM23877_RS26785 (WP_053138533.1; 421 aa, + strand): activator-dependent family glycosyltransferase. predicted role: biosynthetic, additional; domains MGT
- ccrA (SAM23877_RS26790, WP_053138536.1; 449 aa, + strand): crotonyl-CoA carboxylase/reductase. predicted role: biosynthetic, additional; domain order PKS_ER; EC 1.3.1.85
- SAM23877_RS26795 (WP_053142901.1; 221 aa, - strand): class I SAM-dependent methyltransferase. predicted role: biosynthetic, additional; domains Methyltransf_3, PCMT; EC 2.1.1.-
- SAM23877_RS26800 (WP_053138539.1; 414 aa, - strand): acyltransferase. predicted role: biosynthetic, additional; EC 2.3.-.-

References: PMID 18048924